2-heptyl-4-quinolone (cpd17078) in ModelSEED biochemistry

formula C16H21NO, charge 0

Formed in:
- H+ + Anthranilate + 3-oxodecanoyl-acp <=> H2O + CO2 + ACP + 2-heptyl-4-quinolone (rxn13841)
Consumed in:
- O2 + FADH2 + 2-heptyl-4-quinolone <=> H2O + FAD + 2-heptyl-3-hydroxy-4-quinolone (rxn13925)